EC 1.2.1.32: aminomuconate-semialdehyde dehydrogenase (BRENDA) (part 2 of 2)

Protein in Pseudomonas fluorescens KU-7: nbaE (Q83V33) [Huo 2015]
Natural substrates and products in Pseudomonas fluorescens KU-7: 2-aminomuconate 6-semialdehyde + NAD+ + H2O -> 2-aminomuconate + NADH + 2 H+ [Huo 2015]
Substrates and products in Pseudomonas fluorescens KU-7: 2-aminomuconate 6-semialdehyde + NAD+ + H2O -> 2-aminomuconate + NADH + 2 H+ (enzyme-substrate binding structure and catalytic mechanism, overview. Due to the unstable nature of its substrate 2-aminomuconate 6-semialdehyde, 2-AMS, the activity of AMSDH is detected using a coupled-enzyme assay that employs its upstream partner, alpha-amino beta-carboxymuconate epsilon-semialdehyde decarboxylase (ACMSD), to generate 2-AMS in situ) [Huo 2015]

Protein in Pseudomonas putida NCIB 10015: grown on phenol or cresols [Sala-Trepat 1972]
Natural substrates and products in Pseudomonas putida NCIB 10015: 2-hydroxymuconic acid semialdehyde + NAD+ + H2O -> 2-hydroxymuconate + NADH + H+ (dissimilatory meta-cleavage of catechols) [Sala-Trepat 1972]

Natural substrates and products in Cupriavidus necator 345 / Cupriavidus necator RA1012: 2-hydroxymuconic acid semialdehyde + NAD+ + H2O -> 2-hydroxymuconate + NADH + H+ (dissimilatory meta-cleavage of catechols) [Hughes 1984]

Protein in Pseudomonas sp. CF 600: studied in [Nordlund 1990]

Protein in Azotobacter sp.: studied in [Sala-Trepat 1972]

Protein in Escherichia coli MSO22: MSO22 [Jenkins 1988]

References:
[Hughes 1984] Hughes, E.J.L.; Bayly, R.C.; Skurray, R.A. Evidence for isofunctional enzymes in the degradation of phenol, m- and p-toluate, and p-cresol via catechol meta-cleavage pathways in Alcaligenes eutrophus (1984), J. Bacteriol., 158, 79-83.
[Nordlund 1990] Nordlund, I.; Shingler, V. Nucleotide sequences of the meta-cleavage pathway enzymes 2-hydroxymuconic semialdehyde dehydrogenase and 2-hydroxymuconic semialdehyde hydrolase from Pseudomonas CF600 (1990), Biochim. Biophys. Acta, 1049, 227-230.
[Sala-Trepat 1972] Sala-Trepat, J.M.; Murray, K.; Williams, P.A. The metabolic divergence in the meta cleavage of catechols by Pseudomonas putida NCIB 10015. Physiological significance and evolutionary implications (1972), Eur. J. Biochem., 28, 347-356.
[Jenkins 1988] Jenkins, J.R.; Cooper, R.A. Molecular cloning, expression, and analysis of the genes of the homoprotocatechuate catabolic pathway of Escherichia coli C (1988), J. Bacteriol., 170, 5317-5324.
[Huo 2015] Huo, L.; Davis, I.; Liu, F.; Andi, B.; Esaki, S.; Iwaki, H.; Hasegawa, Y.; Orville, A.M.; Liu, A. Crystallographic and spectroscopic snapshots reveal a dehydrogenase in action (2015), Nat. Commun., 6, 5935 .